A drug

## Properties
Formula: C28H54N8
Exact mass: 502.4471
Mol weight: 502.78

## Efficacy
Antineoplastic, Chemokine receptor type 4 (CXCR4) antagonist

## Diseases
Non-Hodgkin's lymphoma
Multiple myeloma

## Targets
CXCR4 (CD184)

## Pathways of the targets
Cytokine-cytokine receptor interaction (hsa04060)
Chemokine signaling pathway (hsa04062)
Pathways in cancer (hsa05200)

Name of this drug: Plerixafor (JAN/USAN/INN)
KEGG drug D08971
Also called: Mozobil (TN)

## Classification
Anatomical Therapeutic Chemical (ATC) classification > L ANTINEOPLASTIC AND IMMUNOMODULATING AGENTS > L03 IMMUNOSTIMULANTS > L03A IMMUNOSTIMULANTS > L03AX Other immunostimulants > L03AX16 Plerixafor
USP drug classification > Blood Products and Modifiers > Blood Products and Modifiers, Other > Plerixafor
Therapeutic category of drugs in Japan > 3  Agents affecting metabolism > 33  Blood and body fluid agents > 339  Miscellaneous > 3399  Others
Target-based classification of drugs > Signaling molecules and receptors > Cytokine receptors > Chemokine receptors > CXCR4 (CD184)
New drug approvals in the USA [br08319.html] > New molecular entities and new therapeutic biological products
New drug approvals in Europe [br08329.html] > European public assessment reports (EPAR) authorised medicine
New drug approvals in Japan [br08318.html] > Drugs with new active ingredients
New drug approvals in the USA, Europe and Japan [br08328.html] > Approval dates by FDA, EMA and PMDA

## Comment
Hematopoietic stem cell mobilizer
Therapeutic category: 3399
ATC code: L03AX16
Product: D08971<JP/US>

## Cross-references
CAS: 110078-46-1
PubChem: 96025654
PDB-CCD: VH6[PDBj]
LigandBox: D08971
